Pathway figure: Hepatocyte expression of Serum Response Factor is essential for liver function, hepatocyte proliferation and survival, and postnatal body growth in mice
Paper: Hepatocyte expression of Serum Response Factor is essential for liver function, hepatocyte proliferation and survival, and postnatal body growth in mice. Kai Sun, et al. Hepatology. ;49(5):1645-1654. PMC2810404, Figure 6
Automatic matches of the figure's words to Homo sapiens gene names (unchecked): IGFALS, IGF1, IGFBP3, GHR, GRB2, ELK1, SRF, EGFR, LIFR, CCNB1, CDC20, CCNB2, MCM2, MCM5, MCM10, MCM4, HSD17B2, HSD3B2, RAD51, TOP2A

Caption: A) Gene array analyses were performed on liver fragments from control and SrfloxP/loxPAlfpcre livers that had low to undetectable levels of Srf mRNA by RT–PCR. Genes whose expression was significantly (p≤0.05) changed in SRF null livers were categorized based on gene function by Ingenuity Pathway Analysis (IPA). Fischer’s exact test was used to calculate a p-value determining the probability that each function assigned to the data set is due to chance alone. The x-axis lists the top cellular and molecular pathways affected by the loss of SRF in the liver. The y-axis expresses the statistical significance–log(p-value). B) Schematic showing that several genes encoding factors required for IGF1–mediated cell cycle control were negatively affected (grey symbols with fold change) by loss of SRF. (*) denote fold differences that approached significance, but where p>0.05.
